Organism: Homo sapiens
Source: UniProt family, subfamily

Members (5):
PLK1, PLK2, PLK3, PLK4, PLK5

Category: CDC5/Polo